Curated chemical-gene interactions, Comparative Toxicogenomics Database
Organism: Callitrichinae

Interactions in context:
- [the compound results in decreased activity of CYP2D6 protein] which results in decreased oxidation of Propranolol (PMID 19853591)

Compound: Quinidine (MeSH D011802)
